MNXR170114: (2E,6E)-farnesyl-diphosphate diphosphate-lyase [cyclizing, (1R,4R,5S)-(-)-guaia-6,10(14)-diene-forming]

Reaction: diphosphate (MNXM11) + (1R,4R,5S)-(-)-guaia-6,10(14)-diene (MNXM745316) = (2E,6E)-farnesyl diphosphate (MNXM1363833)
Mass and charge balanced.
Compounds:
- diphosphate (MNXM11; chebi:33019), HO7P2, charge -3, SMILES [H]OP(=O)([O-])OP(=O)([O-])[O-]
- (1R,4R,5S)-(-)-guaia-6,10(14)-diene (MNXM745316; chebi:137563), C15H24, charge 0, SMILES C=C1CCC(C(C)C)=C[C@@H]2[C@H](C)CC[C@@H]12
- (2E,6E)-farnesyl diphosphate (MNXM1363833; chebi:175763), C15H25O7P2, charge -3, SMILES CC(C)=CCC/C(C)=C/CC/C(C)=C/COP(=O)([O-])OP(=O)([O-])[O-]
EC numbers: 4.2.3.165 ((1R,4R,5S)-(-)-guaia-6,10(14)-diene synthase)

The same reaction in each source database:
- KEGG R11830 ((2E,6E)-farnesyl-diphosphate diphosphate-lyase [cyclizing, (1R,4R,5S)-(-)-guaia-6,10(14)-diene-forming]): trans,trans-Farnesyl diphosphate <=> (1R,4R,5S)-(-)-Guaia-6,10(14)-diene + Diphosphate
- MetaCyc RXN-18792: (2E,6E)-farnesyl diphosphate => (1R,4R,5S)-(-)-guaia-6,10(14)-diene + diphosphate
- Rhea 53668: (2E,6E)-farnesyl diphosphate = (1R,4R,5S)-(-)-guaia-6,10(14)-diene + diphosphate
- ModelSEED rxn47671: Farnesyldiphosphate = PPi + H+ + (1R,4R,5S)-(-)-guaia-6,10(14)-diene
